# CIT

Organism: Mus musculus
Source: iPTMnet
Note: the organism is that of the substrates

Substrates (phosphorylation sites) (1):
- Myl9 (myosin, light polypeptide 9, regulatory): S20 (UniProt); T19 (UniProt); PMID 17015463, 29799007
